MNXR162376: Photosystem I charge separation

Reaction: Photosystem I excited chlorophyll A, Qy band (long wavelength) [side 1] + PSI reaction center P700 [side 2] = PSI reaction center P700, excited [side 2] + Chlorophyll a [side 1]
Not balanced or not checked. Transport between compartments.
Compounds:
- Photosystem I excited chlorophyll A, Qy band (long wavelength) (MNXM1092694; biggM:chla_qy1_exc)
- PSI reaction center P700 (MNXM1093511; biggM:p700)
- PSI reaction center P700, excited (MNXM1093512; biggM:p700_exc)
- Chlorophyll a (MNXM736583; biggM:cholphya)

The same reaction in each source database:
- BiGG PSICSum (Photosystem I charge separation): Chlorophyll a [cytosol] + PSI reaction center P700, excited [um] = Photosystem I excited chlorophyll A, Qy band (long wavelength) [cytosol] + PSI reaction center P700 [um]
